3-O-methylprotoansatrienin (cpd46232) in ModelSEED biochemistry

formula C26H35NO5, charge 0, mass 441.566; SMILES CO[C@H]1/C=C/C=C/C=C/C[C@H](O)[C@H](C)[C@@H](O)/C(C)=C\CCc2cc(O)cc(c2)NC(=O)C1; InChIKey RRGRSZXGHYXFPP-YGEUVPIJSA-N

MetaCyc CPD-22119

Formed in:
- S-Adenosyl-L-methionine + protoansatrienin <=> S-Adenosyl-homocysteine + H+ + 3-O-methylprotoansatrienin (rxn59876)
Consumed in:
- 3-O-methylprotoansatrienin + a D-alanyl-[D-alanyl carrier protein] <=> ACP + D-alanyl-3-O-methylprotoansatrienin (rxn58106)